Curated chemical-gene interactions, Comparative Toxicogenomics Database
Organism: Rattus norvegicus

Interactions in context:
- the compound inhibits the reaction [Ovalbumin results in increased secretion of IL1B protein] (PMID 36084726)
- the compound inhibits the reaction [Ovalbumin results in increased secretion of IL4 protein] (PMID 36084726)
- the compound inhibits the reaction [Ovalbumin results in increased secretion of IL5 protein] (PMID 36084726)
- the compound inhibits the reaction [Ovalbumin results in increased secretion of TNF protein] (PMID 36084726)

Effects on cell and tissue processes:
- the compound inhibits the reaction [Ovalbumin results in increased positive regulation of T-helper 2 cell cytokine production], in Bronchi, Blood (PMID 36084726)

Compound: solasodine (MeSH C012037)
